Cell-intrinsic versus cell-extrinsic control of metastatic progression by miRNAs
Control of Metastatic Progression by microRNA Regulatory Networks. Nora Pencheva, et al. Nat Cell Biol. ;15(6):546-554. PMC4678324, F3

Cell-intrinsic versus cell-extrinsic control of metastatic progression by miRNAs. (a) The let-7-regulatory network suppresses metastasis by inhibiting the cell-intrinsic phenotype of cancer cell invasion. Direct targeting of HMGA2 and BACH1 by let-7 leads to transcriptional suppression of a set of pro-invasive genes. Let-7 is regulated by LIN-28, a miRNA-binding protein that destabilizes the let-7 pre-miRNA and ultimately promotes metastasis. RKIP, an indirect repressor of LIN-28, suppresses metastasis through upregulation of let-7-. (b) miR-126 halts metastasis by impairing the cell-extrinsic ability of breast cancer cells to recruit endothelial cells into the metastatic niche. Cancer-expressed miR-126 coordinately targets PITPNC1, IGFBP2, and MERTK. Cancer cell-secreted IGFBP2 promotes endothelial cell migration by binding to endothelial IGF1-R, while PITPNC1 induces IGFBP2 expression. In parallel to this IGFBP2-driven pathway, cancer cell-cleaved MERTK ectodomain increases endothelial cell migration by binding and sequestering Gas-6—an extracellular factor that inhibits endothelial cell migration through its action on endothelial MERTK receptors. (c) Three miRNAs—miR-199a-3p, miR-199a-5p, and miR-1908—promote melanoma metastasis by convergent targeting of DNAJA4 and ApoE. DNAJA4 suppresses metastasis by inducing ApoE expression. Melanoma cell-secreted ApoE halts metastatic progression by both cell-autonomous and non-cell-autonomous mechanisms. ApoE suppresses melanoma cell invasion by targeting melanoma LRP1 receptors, while its inhibition of endothelial cell migration results from its engagement of endothelial LRP8 receptors.

Possible Homo sapiens genes, matched automatically to the figure's text: RAF1, BACH1, HMGA2, IGFBP2, PITPNC1, MERTK, IGF1, GAS6, IGF1R, DNAJA4, APOE, LRP1
